Outer capsid protein VP4 (UniProt P11195, HMDBP14288); also called Hemagglutinin

Organism: Human rotavirus strain P
Specific function: Spike-forming protein that mediates virion attachment to the host epithelial cell receptors and plays a major role in cell penetration, determination of host range restriction and virulence. Rotavirus attachment and entry into the host cell probably involves multiple sequential contacts between the outer capsid proteins VP4 and VP7, and the cell receptors. It is subsequently lost, together with VP7, following virus entry into the host cell. Following entry into the host cell, low intracellular or intravesicular Ca(2+) concentration probably causes the calcium-stabilized VP7 trimers to dissociate from the virion. This step is probably necessary for the membrane-disrupting entry step and the release of VP4, which is locked onto the virion by VP7. During the virus exit from the host cell, VP4 seems to be required to target the newly formed virions to the host cell lipid rafts.Forms the spike 'foot' and 'body' and acts as a membrane permeabilization protein that mediates release of viral particles from endosomal compartments into the cytoplasm. During entry, the part of VP5* that protrudes from the virus folds back on itself and reorganizes from a local dimer to a trimer. This reorganization may be linked to membrane penetration by exposing VP5* hydrophobic region. In integrin-dependent strains, VP5* targets the integrin heterodimer ITGA2/ITGB1 for cell attachment.Forms the head of the spikes and mediates the recognition of specific host cell surface glycans. It is the viral hemagglutinin and an important target of neutralizing antibodies. In sialic acid-dependent strains, VP8* binds to host cell sialic acid, most probably a ganglioside, providing the initial contact. In some other strains, VP8* mediates the attachment to histo-blood group antigens (HBGAs) for viral entry.
Domains: Rota_VP4_MID (PF17477), VP4_helical (PF17478)

Gene Ontology
Biological process: viral entry via permeabilization of inner membrane; permeabilization of host organelle membrane involved in viral entry into host cell; virion attachment to host cell
Cellular component: host cytoskeleton; host cell rough endoplasmic reticulum; host cell endoplasmic reticulum-Golgi intermediate compartment; viral outer capsid; host cell plasma membrane; membrane

References
PMID 18786998, PMID 2839714, PMID 3018754